terpentetriene synthase
KEGG ortholog K19834
Symbol: cyc2
EC: 4.2.3.36

[Reactions catalysed]
* Terpentedienyl diphosphate <=> Terpentetriene + Diphosphate (R09684)

[Pathways]
* Biosynthesis of various antibiotics (map00998)
* Metabolic pathways (map01100)
* Biosynthesis of secondary metabolites (map01110)

[Modules]
* Terpentecin biosynthesis, GGAP => terpentecin (M00788)
